Organism: Helicobacter pylori (strain ATCC 700392 / 26695) (Campylobacter pylori)

Member: Apolipoprotein N-acyltransferase, gene lnt (HP_0180), UniProt O24982, EC 2.3.1.269
  N-terminal S-1,2-diacyl-sn-glyceryl-L-cysteinyl-[lipoprotein] + a glycerophospholipid = N-acyl-S-1,2-diacyl-sn-glyceryl-L-cysteinyl-[lipoprotein] + a 2-acyl-sn-glycero-3-phospholipid + H(+) [RHEA:48228]
  Location: Cell inner membrane; Multi-pass membrane protein
  Function: Catalyzes the phospholipid dependent N-acylation of the N-terminal cysteine of apolipoprotein, the last step in lipoprotein maturation.
  Evidence for the pathway: by sequence model

Pathway: lipoprotein biosynthesis (N-acyl transfer) (protein modification) in Helicobacter pylori (strain ATCC 700392 / 26695) (Campylobacter pylori).
